O,O-diisopropyl-S-benzylthiophosphate
Oryzias javanicus, Comparative Toxicogenomics Database, MeSH C009897

O,O-diisopropyl-S-benzylthiophosphate results in increased expression of mRNA:
- CAT, CYP1A, G6PD, GSR, SOD1, UBA52 (PMID 18983944)

O,O-diisopropyl-S-benzylthiophosphate results in decreased expression of mRNA:
- G6PD (PMID 18983944)
